Pathway figure: Chlorella viruses contain genes encoding a complete polyamine biosynthetic pathway
Paper: Chlorella viruses contain genes encoding a complete polyamine biosynthetic pathway. Sascha Baumann, et al. Virology. ;360(1):209-217. PMC1971760, F1

Caption: (A) Overview. (B) Details of the reactions catalyzed by agmatine iminohydrolase and N-carbamoylputrescine amidohydrolase. ADC, arginine decarboxylase; AIH, agmatine iminohydrolase; CPA, N-carbamoylputrescine amidohydrolase; HSS, homospermidine synthase, ODC, ornithine decarboxylase; SAMDC, S-adenosylmethionine decarboxylase; SPDS, spermidine synthase; SPMS, spermine synthase.
